RXRB: pathway-derived functional interactions
Reactome functional interaction network. Organism: Homo sapiens.

RXRB inhibits (-) [inhibition] RPS6KB1.
RXRB inhibits (-) and is acted on by [activation, inhibition, same complex, shared input] MED1, NCOA1.
RXRB inhibits (-) and is acted on by [activation, inhibition, same complex] PPARA.
RXRB inhibits (-) and is acted on by [activation, inhibition] AR, CARM1, CHD9, CREBBP, HELZ2, NCOA2, NCOA6, SMARCD3, TGS1.
RXRB is acted on by [activation, expression control] RXRA.
RXRB is acted on by [activation, same complex] TBL1X, TBL1XR1.
RXRB is acted on by [activation] AKT1, MAPK1, MAPK3, PRKCA, PRKCG.
RXRB is acted on by [expression control] BRCA1, NR3C1, NRF1, YY1.
RXRB is functionally linked, without direction, to [same complex, shared input] BCL2, CRABP2, EP300, GPS2, HDAC1, HDAC3, KDM1A, KDM1B, KDM3A, KDM4A, NCOR1, NCOR2, NR4A1, NRIP1, RARA, RARB, RARG, VDR.
RXRB is functionally linked, without direction, to [same complex] NR1H2, NR1H3, NR1H4, PPARD, PPARG.